Organism: Escherichia coli O157:H7

Member: Undecaprenyl phosphate-alpha-4-amino-4-deoxy-L-arabinose arabinosyl transferase, gene arnT (Z3515), UniProt Q8XDZ1, EC 2.4.2.43
  4-amino-4-deoxy-alpha-L-arabinopyranosyl di-trans,octa-cis-undecaprenyl phosphate + lipid IVA = lipid IIA + di-trans,octa-cis-undecaprenyl phosphate.
  Location: Cell inner membrane; Multi-pass membrane protein
  Function: Catalyzes the transfer of the L-Ara4N moiety of the glycolipid undecaprenyl phosphate-alpha-L-Ara4N to lipid A. The modified arabinose is attached to lipid A and is required for resistance to polymyxin and cationic antimicrobial peptides.
  Evidence for the pathway: by sequence model

Pathway: 4-amino-4-deoxy-beta-L-arabinose-lipid A biosynthesis (lipopolysaccharide metabolism) in Escherichia coli O157:H7.
